1-deoxy-D-xylulose 5-phosphate biosynthesis in Brucella melitensis biotype 1 (strain ATCC 23456 / CCUG 17765 / NCTC 10094 / 16M)

Class: Metabolic intermediate biosynthesis

Sub-pathway: 1-deoxy-D-xylulose 5-phosphate from D-glyceraldehyde 3-phosphate and pyruvate
Step 1 of 1: 1-deoxy-D-xylulose-5-phosphate synthase, gene dxs (BMEI1498), UniProt Q8YFM2, EC 2.2.1.7
  D-glyceraldehyde 3-phosphate + pyruvate + H(+) = 1-deoxy-D-xylulose 5-phosphate + CO2 [RHEA:12605]
  Cofactors: Mg(2+), thiamine diphosphate
  Evidence for the pathway: by sequence model
